Relations of Homo sapiens OGDH in KEGG, through Pathway Commons
Pathway Commons derived these pairs by rule from the database's reactions. Any PMIDs belong to those reactions, and may not test the pair.

OGDH catalyses a step that follows the step catalysed by ACAA1; ACOT4; AWAT2; CHAT; CPT1A; CPT1B; CPT1C; CPT2 [PMID 1542694]; ELOVL6; GCAT [PMID 1542694, 2263504, 10712613]; GNPAT; GNPNAT1; LPCAT3; LPGAT1; MBOAT1; MBOAT7; NIT2; SOAT1; TAFAZZIN.
OGDH catalyses a step that precedes the step catalysed by AACS; AASDHPPT; ACAA1; AWAT2; BBOX1; CPT1A; CPT1B; CPT1C; CPT2; ELOVL6; GCAT [PMID 1542694, 2263504]; GCDH; L2HGDH; PLOD1; PLOD2; PLOD3; SOAT1; TMLHE.